Reaction: Monogalactosyldiacylglycerol (1-(9Z,12Z)-octadecadienoyl,2-(7Z,10Z)-hexadecadienoyl, 18:2(9Z,12Z)/16:2(7Z,10Z)) (MNXM145909) + an oxidized ferredoxin [iron-sulfur] cluster (MNXM178) + O2 (MNXM735438) + 4 NADPH (MNXM738702) = Monogalactosyldiacylglycerol (1-(9Z,12Z)-octadecadienoyl,2-(7Z,10Z,13Z)-hexadecatrienoyl, 18:2(9Z,12Z)/16:3(7Z,10Z,13Z)) (MNXM146175) + a reduced ferredoxin [iron-sulfur] cluster (MNXM169) + 4 NADP(+) (MNXM5) + 2 H2O (WATER)
Not balanced or not checked.
Compounds:
- Monogalactosyldiacylglycerol (1-(9Z,12Z)-octadecadienoyl,2-(7Z,10Z)-hexadecadienoyl, 18:2(9Z,12Z)/16:2(7Z,10Z)) (MNXM145909; biggM:mgdg1829Z12Z1627Z10Z)
- an oxidized ferredoxin [iron-sulfur] cluster (MNXM178; metacycM:Oxidized-ferredoxins), Fe2S2*8, charge 2, SMILES [*][*][Fe+3]1([*][*])[S-2][Fe+3]([*][*])([*][*])[S-2]1
- O2 (MNXM735438; chebi:15379), O2, charge 0, SMILES O=O
- NADPH (MNXM738702; chebi:57783), C21H26N7O17P3, charge -4, SMILES NC(=O)C1=CN([C@@H]2O[C@H](COP(=O)([O-])OP(=O)([O-])OC[C@H]3O[C@@H](N4C=NC5=C4N=CN=C5N)[C@H](OP(=O)([O-])[O-])[C@@H]3O)[C@@H](O)[C@H]2O)C=CC1
- Monogalactosyldiacylglycerol (1-(9Z,12Z)-octadecadienoyl,2-(7Z,10Z,13Z)-hexadecatrienoyl, 18:2(9Z,12Z)/16:3(7Z,10Z,13Z)) (MNXM146175; biggM:mgdg1829Z12Z1637Z10Z13Z)
- a reduced ferredoxin [iron-sulfur] cluster (MNXM169; metacycM:Reduced-ferredoxins), Fe2S2*8, charge 1, SMILES [*][*][Fe+2]1([*][*])[S-2][Fe+3]([*][*])([*][*])[S-2]1
- NADP(+) (MNXM5; chebi:58349), C21H25N7O17P3, charge -3, SMILES NC(=O)C1=CC=C[N+]([C@@H]2O[C@H](COP(=O)([O-])OP(=O)([O-])OC[C@H]3O[C@@H](N4C=NC5=C4N=CN=C5N)[C@H](OP(=O)([O-])[O-])[C@@H]3O)[C@@H](O)[C@H]2O)=C1
- H2O (WATER; mnx:WATER), H2O, charge 0, SMILES [H]O[H]

The same reaction in each source database:
- BiGG: Reduced ferredoxin + 2 H2O H2O + Monogalactosyldiacylglycerol (1-(9Z,12Z)-octadecadienoyl,2-(7Z,10Z,13Z)-hexadecatrienoyl, 18:2(9Z,12Z)/16:3(7Z,10Z,13Z)) + 4 Nicotinamide adenine dinucleotide phosphate = Oxidized ferredoxin + Monogalactosyldiacylglycerol (1-(9Z,12Z)-octadecadienoyl,2-(7Z,10Z)-hexadecadienoyl, 18:2(9Z,12Z)/16:2(7Z,10Z)) + 4 Nicotinamide adenine dinucleotide phosphate - reduced + O2 O2
- ModelSEED: 4 NADPH + O2 + Oxidizedferredoxin + Monogalactosyldiacylglycerol (1-(9Z,12Z)-octadecadienoyl,2-(7Z,10Z)-hexadecadienoyl, 18:2(9Z,12Z)/16:2(7Z,10Z)) = 2 H2O + 4 NADP + Reducedferredoxin + Monogalactosyldiacylglycerol (1-(9Z,12Z)-octadecadienoyl,2-(7Z,10Z,13Z)-hexadecatrienoyl, 18:2(9Z,12Z)/16:3(7Z,10Z,13Z))

Names: Omega-3 desaturase (18:2(9Z,12Z)/16:3(7Z,10Z,13Z)) (MGDG); omega-3 desaturase (18:2(9Z,12Z)/16:3(7Z,10Z,13Z)) (MGDG); R_MGDGW3DS1829Z12Z1637Z10Z13Z

Source identifiers: BiGG MGDGW3DS1829Z12Z1637Z10Z13Z, ModelSEED rxn34978
MetaNetX MNXR101533
